Biosynthesis of chlorophyll aP from protoporphyrin IX
Biosynthesis of the modified tetrapyrroles—the pigments of life. Donald A. Bryant, et al. J Biol Chem. 2020 May 15;295(20):6888-6925. PMC7242693, F9

The biosynthesis of chlorophyll aP from protoporphyrin IX. Magnesium insertion into ProtoIX directs the intermediate toward Chl synthesis by generating magnesium ProtoIX. This acts as the substrate for a methyltransferase (ChlM), which, together with SAM, gives rise to magnesium ProtoIX monomethyl ester. In the following reaction, the cyclase forms ring E of PChlide a, the C17=C18 double bond of which is then reduced, forming divinyl Chlide a. After reduction of one of the vinyl side chains, geranylgeraniol is attached to the propionate on ring D to form geranylgeranyl Chl a. Subsequent reduction of the geranylgeranyl group to phytol (P) gives rise to Chl aP. The shaded box surrounding Chl aP coordinates with other pathway figures and the summary depiction in .
